TPO1 (SGD:S000003951)
GO-CAM causal activity model. Organism: Saccharomyces cerevisiae S288C.

Annotated activities:
- TPO1 acts in putrescine transport [mutant phenotype: PMID 9920864]
- TPO1 acts in polyamine transmembrane transport (part of cellular response to oxidative stress) [mutant phenotype: PMID 24136413]
- TPO1 acts in spermine transport [mutant phenotype: PMID 15637075]
- TPO1 acts in spermidine transport [mutant phenotype: PMID 15637075]
- TPO1 has spermidine transmembrane transporter activity [mutant phenotype: PMID 11171066]
- TPO1 has spermine transmembrane transporter activity [mutant phenotype: PMID 15637075]
Other statements:
- TPO1 (located in cell periphery) [high throughput direct assay: PMID 26928762]
- TPO1 (located in cellular bud membrane) [direct assay: PMID 13679573]
- TPO1 (located in fungal-type vacuole membrane) [mutant phenotype: PMID 11171066]
- TPO1 (located in plasma membrane) [direct assay: PMID 15637075]